S-(1,2-dichlorovinyl)cysteine (part 1 of 20)
Homo sapiens, Comparative Toxicogenomics Database, MeSH C039961

S-(1,2-dichlorovinyl)cysteine results in increased expression of mRNA:
- ABCC9, ACSM1, ADGRF5P1, ADGRG7, AK8, AKR1B10, AKR1C1, AKR1C5P, AKR1C7P, ALDH1L1, ALDH3A1, ALMS1P1, AMBP, ANXA9, ARID3C, ASIC5, ATP10B, ATP1B2, BAAT, BBOX1-AS1, BCL2L1-AS1, BCORP1, BFSP1, BMP10, BNIP3P2, BTNL8, C19orf84, C1orf116, C9orf152, CALR4P, CALY, CAPN9, CATIP-AS2, CBY3, CCDC146, CCDC38, CCDC80, CCNO, CCR10, CCR7, CD200R1, CD247, CD48, CDC20B, CDH12, CDIPTOSP, CFAP210, CFAP43, CFAP47, CFAP52, CFAP70, CFHR1, CHGA, CIB3, CLDN6, CLEC19A, CNGA4, COL2A1, COMMD3-BMI1, CPA5, CPLX4, CPNE9, CPO, CTSE, DCAF4L1, DCDC1, DDX59-AS1, DEFB124, DGKB, DHRS2, DIAPH2-AS1, DIO2, DISC1FP1, DMRTB1, DNAAF1, DNAH12, DNAI3, DNAI7, DNM3OS, DRC1, DUSP13B, DUSP15, DYNC1I1, DZIP3, EFCAB12, EFCAB3, EGF, ELAPOR1, ENPP2, ENPP3, ERICH3, ERICH5, ETV7-AS1, EXOC1L, FAM81B, FBXW10, FGF7, FILIP1, FLNC, FLNC-AS1, FSTL5, GAPDHP36, GAPDHP44, GAPDHP75, GBP6, GCLM, GKN2, GKN3P, GLIPR1L2, GNAL, GPR179, GPRC6A, GRHL2, GSTM3, GTF2IP7, GVINP2, H1-6, H2AC15, HEPACAM2, HGD, HIGD2B, HMGN1P26, HPD, HRH4, HS1BP3-IT1, HSD11B1-AS1, HSD17B6, HSPE1-MOB4, HYI-AS1, IFIT1P1, IGLV3-19, IGSF23, IL13RA2, IL33, IL36A, INHBC, IQUB, KBTBD12, KCNK2, KCNU1, KCTD16, KIF5A, KIR3DL2, KLHL1, KLHL32, KLHL7-DT, LAMB4, LDHAL6B, LERFS, LGALS8-AS1 (PMID 35811015)
- LHFPL3-AS2, LINC00237, LINC00299, LINC00426, LINC00520, LINC00616, LINC00856, LINC00971, LINC01004, LINC01269, LINC01270, LINC01275, LINC01303, LINC01524, LINC01526, LINC01554, LINC01589, LINC01602, LINC01632, LINC01633, LINC01705, LINC01740, LINC01768, LINC01888, LINC01931, LINC01949, LINC02009, LINC02108, LINC02154, LINC02159, LINC02198, LINC02254, LINC02273, LINC02413, LINC02547, LINC02561, LINC02608, LINC02621, LINC02643, LINC02752, LINC02757, LINC02842, LINC02848, LINC02872, LINC02901, LIPH, LIPJ, SOFU1, LMOD1, LNCOG, LRP2BP, LRRC37A5P, LRRC74B, LTA, LUZP2, LY86-AS1, MBOAT4, MEIG1, MEIOSIN, METTL14-DT, MIR5188, MIR5689HG, MORN3, MSTN, MTTP, MYBPC1, MYO16, MYRF-AS1, NDNF, NECTIN4, NEDD8-MDP1, NEXN-AS1, NFE4, NLGN4Y-AS1, NMBR, NMRAL2P, NPBWR1, NPPC, NRBF2P3, OGN, OR2S1P, OR6E1P, OR8G5, OVAAL, PANX2, PANX3, PARAL1, PAX3, PCDH17, PCDHGA7, PCYT1B, PIR, PKLR, PLCH1, PMEL, PMP2, PPBPP2, PPP1R27, PRDM7, PROK1, PSAT1P1, RAB3C, RAET1L, RARA-AS1, RBM12B-AS1, RDH12, RFX6, RNF212B, RNU6-173P, ROS1, RPL10P7, RPL17-C18orf32, RPL23AP97, RPSAP31, RSPO4, RTL9, RTP2, SAPCD1-AS1, SAXO2, SCN11A, SCN8A, SEMA3E, SERPINB4, SERPINI2, SGPP2, SH2D6, SIGLECL1, SLC14A2, SLC43A2, SLC44A3, SLC5A11, SLC6A13, SLC6A20, SLC7A11-AS1, SLC7A14-AS1, SMIM2, SMPD3, SNORA14B, SOX2-OT, SOX30, SPAAR, SPATA13-AS1, SPATA31C1, SPATA31E1, SPATA45, SPTA1, SRD5A2, SSMEM1, SSX1, STK31 (PMID 35811015)
- STK33, STPG3-AS1, SUMO2P17, SVOPL, SYCP1, SYNC, SYTL5, TAGLN3, TBR1, TCF24, TDH, TET2-AS1, TEX50, TIMP4, TM4SF20, TMC2, TMEM253, TMEM31, TMEM40, TMEM52, TMPRSS15, TNIP3, TNPO1-DT, TREML3P, TREML4, TRGV1, TRGV2, TRIM55, TRPM1, TSPAN1, TSPOAP1, TSSK4, TSTD3P, UGT2B7, UNC5CL, UNC5D, UNC80, VCX, VEGFD, VTA1P1, WNT11, WNT2, XCR1, XKR3, YAP1P1, YIPF7, ZDHHC19, ZNF233, ZNF365, ZNF563, ZNF844 (PMID 35811015)
- ADM2, ALAS1, ARHGEF2, ASNS, ATF3, ATF4, BIRC3, BLTP3A, CARS1, CEBPB, CEBPG, CHAC1, CHORDC1, DDIT3, DDIT4, EIF1, ETV5, GADD45A, GARS1, GAS5, GPT2, GREB1, HMOX1, HTATIP2, IFRD1, IL15RA, INHBE, ISL2, JDP2, KDM7A, KIRREL2, KLF15, KRT34, LPCAT1, MAFF, MAFG, MARS1, ME1, MFSD2A, MTHFD2, NFKB2, NQO1, NUPR1, OSGIN1, PCK2, PITX3, PLK3, PMAIP1, PRELID3A, PSAT1, PSPH, RAB39B, RELB, RND1, RNF41, SARS1, SEPTIN7P2, SESN2, SLC1A4, SLC1A5, SLC3A2, SLC6A9, SLC7A11, SNHG7, SPRY2, SPRY4, SQSTM1, STC2, TEX19, TFRC, TRAF1, TRIB3, TRIM16, TRIM16L, TSC22D3, TUBE1, TXNRD1, VEGFA, YARS1, YPEL2, ZFP69B, ZNF697, ZNF773 (PMID 33725128)
- ATF5, FTL, GDF15, MDM2, SLC7A5, SNAI2, SRXN1, TNFRSF10B, UGT1A10, UGT1A6, UGT1A8 (PMID 36576512)
- CYP3A4 (PMID 37544576)

S-(1,2-dichlorovinyl)cysteine results in decreased expression of mRNA:
- ABHD17C, ACTG2, ADAM19, ADAMTS1, ADAMTS10, ADAMTS14, ADGRD1, ADH5P2, ADRA2B, ADRA2C, AK5, ALDH1A2, ALOX5, AMOTL2, AMZ1, ANGPT1, ANO8, ANXA8, ARHGAP23, ARHGAP6, ARNT2, ATP8B1, AXL, BCL2A1, BDKRB2, BDNF, BEAN1, BEND3P2, BIRC7, BOC, CACNA2D3, CACNB2, CACNB4, CACNG5, CAMK2N1, CAMK4, CARNS1, CARS1P2, CASQ1, CCDC3, CCDC83, CCK, CCL20, CCN4, CD14, CD1B, CD1E, CD3G, CD69, CDH22, CELF4, CEMIP, CFAP161, CH25H, CKS1BP1, CLDN10, CLEC12A, CLMP, CNTNAP3, CNTNAP3B, COL10A1, COL13A1, CTHRC1, CXADR, CXCL10, CXCL5, CXCR5, CYP4F22, DDR1, DLG3, DLL1, DLX3, DMP1, DTX1, EGFR, EPB41L3, EPHA3, EXOC3L2, EXOC3L4, FA2H, FAM135B, FAM20A, CYRIA, FAP, FAR2, FCGBP, FCGR2B, FEZ1, FGD4, FGD5, FGF9, FHL1, FLT1, FN1, FOXF1, GABRA4, GABRD, GALNT16, GDA, GDNF, GIMAP4, GJB2, GLDN, GPAT2, GPR18, GPR88, GPRC5B, GPRC5C, GREM1, GRIA3, GRM5, GSG1L, HAND2, HCAR1, HCAR3, HR, HS3ST1, HTRA1, IBSP, IGFBP5, IGLON5, IL24, IRS1, ISLR, ITGA1, ITGA11, JAKMIP2, JAZF1, JUP, KCNF1, KCNIP2, KCNIP3, KCNS3, KIR3DX1, KIRREL1, KLRC3, KRT17P1, KRT18P32, KRT80, LAMA4, LGALS12, LHX1-DT, LILRA1, LILRA2, LILRB1, LINC00900, LINC01736, LINC02593, LINC02600, LINC02897 (PMID 35811015)
- LINGO1, LOXHD1, LOXL4, LRRC25, LRRC77P, MDFI, MEGF6, MET, MGAT3, MIR193BHG, MIR3189, MLPH, MME, MMP1, MMP12, MMP13, MMP8, MNDA, MYH11, MYLK, MYOF, NAPSB, NES, NHS, NMUR1, NRAP, NREP, NRSN1, NT5C1A, NTM, NTNG1, NXPH3, NXPH4, OLIG3, OLR1, P2RY12, P3H2, PADI2, PCDH1, PCSK1, PDGFRA, PDLIM1, PI16, PID1, PIK3CD-AS1, PKP1, PLAAT3, PLAC8, PLVAP, PLXNC1, PNCK, PODXL, PPFIA2, PPIAP46, PPL, PPM1E, PROKR2, PRRX1, PTGER2, PTPN13, PTPN14, RADX, RASD2, RASGRP1, RBP7, RGS16, RGS18, RGS4, RHOD, RIMS1, RIPOR3, RSPO1, RTN1, RXFP1, S1PR1, SAMD11, SCIMP, SEMA6A, SERPINB9, SGMS2, SH3RF3, SHROOM2, SLC9A7P1, SMAGP, SMIM32, SOBP, SORL1, STC2, STEAP2, STEAP3, STRA6, SYT12, SYT2, SYT7, TBX15, TEK, TEX11, TEX9, TFPI2, TGFB3, TGM5, THBS2, THY1, TIGIT, TLR7, TLR8, TMC7, TMEM132A, TMEM176A, TMEM200C, TMEM215, TMEM52B, TIPE3, TNFSF18, TNS4, TSPAN18, TUBA8, UNC13A, UST, UTS2R, VASH1, VAT1L, VCAM1, VCAN, VEGFC, VSIG4, VSTM4, WTAPP1, WWTR1, XKRX, ZNF608, ZNF827 (PMID 35811015)
- ADAMTS15, ADM5, ADRA1B, AKAP12, ANKRD33B, ANKRD37, ARID5B, ARL4A, ARRDC4, ATCAY, ATOH8, ATP2B4, ATXN1, B3GALT2, BCL3, BCL9L, BCOR, BMF, BMP4, BNIP3, CAV1, CCDC80, CCN3, CCN5, CD24, CDC42EP3, CDH18, CDKN2B, CFI, CITED2, COLEC12, CPB1, CRISPLD2, CSDC2, CXCL12, DENND2B, DEPP1, DHRS3, EDN2, EFNA1, EFNA2, ELFN2, EPHA4, F2R, F2RL1, FAT4, FHDC1, FHOD3, FILIP1L, GASK1B, GJA1, GPER1, GPRC5A, GSE1, HAS3, HLX, HNRNPA1P33, HOXA10, HOXA11, HOXA13, HOXA3, HOXA5, IFIT1, IGFBP3, IGSF10, INHBB, INSYN2B, JARID2, KCNE4, KIT, KLHL13, LBH, LGALS13, LINC00842, LUM, LYPD1, MAB21L2, MAP2K6, MAP3K8, MARCKS, MEIS1, MEIS2, MEN1, MIR210HG, MN1, MTUS1, MXRA5, NAV2, NDRG1, NELL1, NR2F1, OLFML2B, PARM1, PBX1, PCDH18, PCDH7, PCDHB11, PDE4B, PDE5A, PDGFC, PDZD2, PHLDB1, PLAU, PLEKHA6, PPP1R3C, PRAG1, PRDM1, PRICKLE2, RAB27B, RUNX2, SBSPON, SCIN, SCN1B, SCNN1A, SEMA3A, SEMA3D, SHROOM3, SIM1, SLITRK1, SMAD3, ST3GAL5, SYNPO, SYT11, TCF4, TCF7L2, TET1, TGFBR3, TLE4, TNFRSF19, TNRC18P2, TNS1, TNS3, TRERF1, TXNIP, VIT, WNT2B, WNT7B, ZBTB18, ZFP36L2, ZNF503 (PMID 33725128)
- BCL2, FMO3, PRDX2 (PMID 37544576)
- LGALS3 (PMID 36336211)

S-(1,2-dichlorovinyl)cysteine results in increased expression of protein:
- APAF1, BAX, BCL2, HSP27, JUN, RELA, TP53 (PMID 15967204)
- ATF4 (PMID 33725128)

S-(1,2-dichlorovinyl)cysteine results in increased activity of protein:
- CASP3, CASP7, CASP8, CASP9 (PMID 29129777)

S-(1,2-dichlorovinyl)cysteine results in increased cleavage of protein:
- CASP9, PARP1 (PMID 15967204)

S-(1,2-dichlorovinyl)cysteine results in increased phosphorylation of protein:
- EIF2S1 (PMID 33725128)

Interactions in context:
- [S-(1,2-dichlorovinyl)cysteine affects the susceptibility to Lipopolysaccharides] which results in increased expression of A4GALT mRNA (PMID 35811015)
- [S-(1,2-dichlorovinyl)cysteine affects the susceptibility to Lipopolysaccharides] which results in increased expression of AATBC mRNA (PMID 35811015)
- [S-(1,2-dichlorovinyl)cysteine co-treated with Lipopolysaccharides] results in decreased expression of AATBC mRNA (PMID 35811015)
- [S-(1,2-dichlorovinyl)cysteine affects the susceptibility to Lipopolysaccharides] which results in increased expression of AATK mRNA (PMID 35811015)
- [S-(1,2-dichlorovinyl)cysteine co-treated with Lipopolysaccharides] results in decreased expression of AATK mRNA (PMID 35811015)
- [S-(1,2-dichlorovinyl)cysteine affects the susceptibility to Lipopolysaccharides] which results in increased expression of ABCA1 mRNA (PMID 35811015)
- [S-(1,2-dichlorovinyl)cysteine co-treated with Lipopolysaccharides] results in increased expression of ABCA1 mRNA (PMID 35811015)
- [S-(1,2-dichlorovinyl)cysteine affects the susceptibility to Lipopolysaccharides] which results in increased expression of ABCA12 mRNA (PMID 35811015)
- [S-(1,2-dichlorovinyl)cysteine co-treated with Lipopolysaccharides] results in increased expression of ABCA12 mRNA (PMID 35811015)
- [S-(1,2-dichlorovinyl)cysteine affects the susceptibility to Lipopolysaccharides] which results in increased expression of ABCA13 mRNA (PMID 35811015)
- [S-(1,2-dichlorovinyl)cysteine co-treated with Lipopolysaccharides] results in decreased expression of ABCB4 mRNA (PMID 35811015)
- [S-(1,2-dichlorovinyl)cysteine affects the susceptibility to Lipopolysaccharides] which results in increased expression of ABCB5 mRNA (PMID 35811015)
- [S-(1,2-dichlorovinyl)cysteine co-treated with Lipopolysaccharides] results in increased expression of ABCB5 mRNA (PMID 35811015)
- [S-(1,2-dichlorovinyl)cysteine affects the susceptibility to Lipopolysaccharides] which results in increased expression of ABCB9 mRNA (PMID 35811015)
- [S-(1,2-dichlorovinyl)cysteine affects the susceptibility to Lipopolysaccharides] which results in increased expression of ABCC5-AS1 mRNA (PMID 35811015)
- [S-(1,2-dichlorovinyl)cysteine affects the susceptibility to Lipopolysaccharides] which results in increased expression of ABCC9 mRNA (PMID 35811015)
- [S-(1,2-dichlorovinyl)cysteine co-treated with Lipopolysaccharides] results in increased expression of ABCC9 mRNA (PMID 35811015)
- [S-(1,2-dichlorovinyl)cysteine co-treated with Lipopolysaccharides] results in decreased expression of ABCD2 mRNA (PMID 35811015)
- [S-(1,2-dichlorovinyl)cysteine affects the susceptibility to Lipopolysaccharides] which results in increased expression of ABHD10 mRNA (PMID 35811015)
- [S-(1,2-dichlorovinyl)cysteine affects the susceptibility to Lipopolysaccharides] which results in increased expression of ABHD17AP5 mRNA (PMID 35811015)
- S-(1,2-dichlorovinyl)cysteine inhibits the reaction [Lipopolysaccharides results in decreased expression of ABHD4 mRNA] (PMID 35811015)
- [S-(1,2-dichlorovinyl)cysteine affects the susceptibility to Lipopolysaccharides] which results in increased expression of ABI3 mRNA (PMID 35811015)
- [S-(1,2-dichlorovinyl)cysteine co-treated with Lipopolysaccharides] results in decreased expression of ABI3 mRNA (PMID 35811015)
- [S-(1,2-dichlorovinyl)cysteine co-treated with Lipopolysaccharides] results in decreased expression of ABLIM2 mRNA (PMID 35811015)
- [S-(1,2-dichlorovinyl)cysteine affects the susceptibility to Lipopolysaccharides] which results in increased expression of ABTB2 mRNA (PMID 35811015)
- [S-(1,2-dichlorovinyl)cysteine co-treated with Lipopolysaccharides] results in increased expression of ABTB2 mRNA (PMID 35811015)
- [S-(1,2-dichlorovinyl)cysteine affects the susceptibility to Lipopolysaccharides] which results in increased expression of ACACB mRNA (PMID 35811015)
- [S-(1,2-dichlorovinyl)cysteine affects the susceptibility to Lipopolysaccharides] which results in increased expression of ACAD8 mRNA (PMID 35811015)
- [S-(1,2-dichlorovinyl)cysteine affects the susceptibility to Lipopolysaccharides] which results in increased expression of ACAP1 mRNA (PMID 35811015)
- [S-(1,2-dichlorovinyl)cysteine affects the susceptibility to Lipopolysaccharides] which results in increased expression of ACHE mRNA (PMID 35811015)
- S-(1,2-dichlorovinyl)cysteine inhibits the reaction [Lipopolysaccharides results in increased expression of ACKR3 mRNA] (PMID 35811015)
- [S-(1,2-dichlorovinyl)cysteine co-treated with Lipopolysaccharides] results in increased expression of ACOD1 mRNA (PMID 35811015)
- S-(1,2-dichlorovinyl)cysteine inhibits the reaction [Lipopolysaccharides results in increased expression of ACOD1 mRNA] (PMID 35811015)
- [S-(1,2-dichlorovinyl)cysteine co-treated with Lipopolysaccharides] results in decreased expression of ACP3 mRNA (PMID 35811015)
- [S-(1,2-dichlorovinyl)cysteine affects the susceptibility to Lipopolysaccharides] which results in increased expression of ACP6 mRNA (PMID 35811015)
- S-(1,2-dichlorovinyl)cysteine inhibits the reaction [Lipopolysaccharides results in decreased expression of ACSBG2 mRNA] (PMID 35811015)
- [S-(1,2-dichlorovinyl)cysteine affects the susceptibility to Lipopolysaccharides] which results in increased expression of ACSF2 mRNA (PMID 35811015)
- [S-(1,2-dichlorovinyl)cysteine affects the susceptibility to Lipopolysaccharides] which results in increased expression of ACSL1 mRNA (PMID 35811015)
- [S-(1,2-dichlorovinyl)cysteine co-treated with Lipopolysaccharides] results in increased expression of ACSL1 mRNA (PMID 35811015)
- [S-(1,2-dichlorovinyl)cysteine affects the susceptibility to Lipopolysaccharides] which results in increased expression of ACSS1 mRNA (PMID 35811015)
- [S-(1,2-dichlorovinyl)cysteine affects the susceptibility to Lipopolysaccharides] which results in increased expression of ACTG1P17 mRNA (PMID 35811015)
- [S-(1,2-dichlorovinyl)cysteine affects the susceptibility to Lipopolysaccharides] which results in increased expression of ACTG2 mRNA (PMID 35811015)
- [S-(1,2-dichlorovinyl)cysteine co-treated with Lipopolysaccharides] results in decreased expression of ACTG2 mRNA (PMID 35811015)
- S-(1,2-dichlorovinyl)cysteine inhibits the reaction [Lipopolysaccharides results in increased expression of ACTN2 mRNA] (PMID 35811015)
- [S-(1,2-dichlorovinyl)cysteine affects the susceptibility to Lipopolysaccharides] which results in increased expression of ACTRT3 mRNA (PMID 35811015)
- [S-(1,2-dichlorovinyl)cysteine affects the susceptibility to Lipopolysaccharides] which results in increased expression of ADA mRNA (PMID 35811015)
- [S-(1,2-dichlorovinyl)cysteine affects the susceptibility to Lipopolysaccharides] which results in increased expression of ADAM12 mRNA (PMID 35811015)
- [S-(1,2-dichlorovinyl)cysteine co-treated with Lipopolysaccharides] results in increased expression of ADAM12 mRNA (PMID 35811015)
- [S-(1,2-dichlorovinyl)cysteine affects the susceptibility to Lipopolysaccharides] which results in increased expression of ADAM19 mRNA (PMID 35811015)
- [S-(1,2-dichlorovinyl)cysteine co-treated with Lipopolysaccharides] results in decreased expression of ADAM19 mRNA (PMID 35811015)
- [S-(1,2-dichlorovinyl)cysteine affects the susceptibility to Lipopolysaccharides] which results in increased expression of ADAM21 mRNA (PMID 35811015)
- [S-(1,2-dichlorovinyl)cysteine co-treated with Lipopolysaccharides] results in increased expression of ADAM32 mRNA (PMID 35811015)
- [S-(1,2-dichlorovinyl)cysteine affects the susceptibility to Lipopolysaccharides] which results in increased expression of ADAMTS1 mRNA (PMID 35811015)
- [S-(1,2-dichlorovinyl)cysteine co-treated with Lipopolysaccharides] results in decreased expression of ADAMTS1 mRNA (PMID 35811015)
- [S-(1,2-dichlorovinyl)cysteine affects the susceptibility to Lipopolysaccharides] which results in increased expression of ADAMTS10 mRNA (PMID 35811015)
- [S-(1,2-dichlorovinyl)cysteine co-treated with Lipopolysaccharides] results in decreased expression of ADAMTS10 mRNA (PMID 35811015)
- [S-(1,2-dichlorovinyl)cysteine co-treated with Lipopolysaccharides] results in decreased expression of ADAMTS14 mRNA (PMID 35811015)
- [S-(1,2-dichlorovinyl)cysteine affects the susceptibility to Lipopolysaccharides] which results in increased expression of ADAMTS15 mRNA (PMID 35811015)
- [S-(1,2-dichlorovinyl)cysteine co-treated with Lipopolysaccharides] results in decreased expression of ADAMTS15 mRNA (PMID 35811015)
- [S-(1,2-dichlorovinyl)cysteine affects the susceptibility to Lipopolysaccharides] which results in increased expression of ADAMTS20 mRNA (PMID 35811015)
- [S-(1,2-dichlorovinyl)cysteine co-treated with Lipopolysaccharides] results in increased expression of ADAMTS3 mRNA (PMID 35811015)
- [S-(1,2-dichlorovinyl)cysteine co-treated with Lipopolysaccharides] results in decreased expression of ADAMTSL2 mRNA (PMID 35811015)
- [S-(1,2-dichlorovinyl)cysteine co-treated with Lipopolysaccharides] results in decreased expression of ADCY1 mRNA (PMID 35811015)
- [S-(1,2-dichlorovinyl)cysteine co-treated with Lipopolysaccharides] results in decreased expression of ADCY7 mRNA (PMID 35811015)
- [S-(1,2-dichlorovinyl)cysteine co-treated with Lipopolysaccharides] results in decreased expression of ADD3 mRNA (PMID 35811015)
- [S-(1,2-dichlorovinyl)cysteine affects the susceptibility to Lipopolysaccharides] which results in increased expression of ADGRB1 mRNA (PMID 35811015)
- [S-(1,2-dichlorovinyl)cysteine affects the susceptibility to Lipopolysaccharides] which results in increased expression of ADGRD1 mRNA (PMID 35811015)
- [S-(1,2-dichlorovinyl)cysteine co-treated with Lipopolysaccharides] results in decreased expression of ADGRD1 mRNA (PMID 35811015)
- [S-(1,2-dichlorovinyl)cysteine affects the susceptibility to Lipopolysaccharides] which results in increased expression of ADGRF5P1 mRNA (PMID 35811015)
- [S-(1,2-dichlorovinyl)cysteine co-treated with Lipopolysaccharides] results in increased expression of ADGRF5P1 mRNA (PMID 35811015)
- [S-(1,2-dichlorovinyl)cysteine affects the susceptibility to Lipopolysaccharides] which results in increased expression of ADGRG7 mRNA (PMID 35811015)
- [S-(1,2-dichlorovinyl)cysteine co-treated with Lipopolysaccharides] results in increased expression of ADGRG7 mRNA (PMID 35811015)
- [S-(1,2-dichlorovinyl)cysteine co-treated with Lipopolysaccharides] results in increased expression of ADGRV1 mRNA (PMID 35811015)
- [S-(1,2-dichlorovinyl)cysteine affects the susceptibility to Lipopolysaccharides] which results in increased expression of ADH5P4 mRNA (PMID 35811015)
- [S-(1,2-dichlorovinyl)cysteine co-treated with Lipopolysaccharides] results in decreased expression of ADORA1 mRNA (PMID 35811015)
- [S-(1,2-dichlorovinyl)cysteine affects the susceptibility to Lipopolysaccharides] which results in increased expression of ADORA2A mRNA (PMID 35811015)
- [S-(1,2-dichlorovinyl)cysteine co-treated with Lipopolysaccharides] results in increased expression of ADORA2A mRNA (PMID 35811015)
- [S-(1,2-dichlorovinyl)cysteine affects the susceptibility to Lipopolysaccharides] which results in increased expression of ADORA2A-AS1 mRNA (PMID 35811015)
- [S-(1,2-dichlorovinyl)cysteine co-treated with Lipopolysaccharides] results in increased expression of ADORA2A-AS1 mRNA (PMID 35811015)
- [S-(1,2-dichlorovinyl)cysteine affects the susceptibility to Lipopolysaccharides] which results in increased expression of ADORA2B mRNA (PMID 35811015)
- [S-(1,2-dichlorovinyl)cysteine co-treated with Lipopolysaccharides] results in decreased expression of ADORA2B mRNA (PMID 35811015)
- [S-(1,2-dichlorovinyl)cysteine affects the susceptibility to Lipopolysaccharides] which results in increased expression of ADORA2BP1 mRNA (PMID 35811015)
- [S-(1,2-dichlorovinyl)cysteine co-treated with Lipopolysaccharides] results in increased expression of ADORA2BP1 mRNA (PMID 35811015)
- [S-(1,2-dichlorovinyl)cysteine co-treated with Lipopolysaccharides] results in decreased expression of ADORA3 mRNA (PMID 35811015)
- S-(1,2-dichlorovinyl)cysteine inhibits the reaction [Lipopolysaccharides results in decreased expression of ADORA3 mRNA] (PMID 35811015)
- [S-(1,2-dichlorovinyl)cysteine affects the susceptibility to Lipopolysaccharides] which results in increased expression of ADRA1B mRNA (PMID 35811015)
- [S-(1,2-dichlorovinyl)cysteine co-treated with Lipopolysaccharides] results in increased expression of ADRA1B mRNA (PMID 35811015)
- [S-(1,2-dichlorovinyl)cysteine affects the susceptibility to Lipopolysaccharides] which results in increased expression of ADRA1D mRNA (PMID 35811015)
- [S-(1,2-dichlorovinyl)cysteine co-treated with Lipopolysaccharides] results in decreased expression of ADRA1D mRNA (PMID 35811015)
- [S-(1,2-dichlorovinyl)cysteine affects the susceptibility to Lipopolysaccharides] which results in increased expression of ADRA2B mRNA (PMID 35811015)
- [S-(1,2-dichlorovinyl)cysteine co-treated with Lipopolysaccharides] results in decreased expression of ADRA2B mRNA (PMID 35811015)
- [S-(1,2-dichlorovinyl)cysteine co-treated with Lipopolysaccharides] results in decreased expression of ADRA2C mRNA (PMID 35811015)
- [S-(1,2-dichlorovinyl)cysteine affects the susceptibility to Lipopolysaccharides] which results in increased expression of ADRB2 mRNA (PMID 35811015)
- [S-(1,2-dichlorovinyl)cysteine co-treated with Lipopolysaccharides] results in decreased expression of ADRB2 mRNA (PMID 35811015)
- [S-(1,2-dichlorovinyl)cysteine co-treated with Lipopolysaccharides] results in increased expression of ADTRP mRNA (PMID 35811015)
- [S-(1,2-dichlorovinyl)cysteine affects the susceptibility to Lipopolysaccharides] which results in increased expression of AEN mRNA (PMID 35811015)
- [S-(1,2-dichlorovinyl)cysteine affects the susceptibility to Lipopolysaccharides] which results in increased expression of AFAP1-AS1 mRNA (PMID 35811015)
- [S-(1,2-dichlorovinyl)cysteine affects the susceptibility to Lipopolysaccharides] which results in increased expression of AGFG2 mRNA (PMID 35811015)
- [S-(1,2-dichlorovinyl)cysteine affects the susceptibility to Lipopolysaccharides] which results in increased expression of AGGF1P2 mRNA (PMID 35811015)
- [S-(1,2-dichlorovinyl)cysteine affects the susceptibility to Lipopolysaccharides] which results in increased expression of AGKP1 mRNA (PMID 35811015)
- [S-(1,2-dichlorovinyl)cysteine co-treated with Lipopolysaccharides] results in increased expression of AGKP1 mRNA (PMID 35811015)
- [S-(1,2-dichlorovinyl)cysteine affects the susceptibility to Lipopolysaccharides] which results in increased expression of AIM2 mRNA (PMID 35811015)
- [S-(1,2-dichlorovinyl)cysteine affects the susceptibility to Lipopolysaccharides] which results in increased expression of AIRE mRNA (PMID 35811015)
- [S-(1,2-dichlorovinyl)cysteine co-treated with Lipopolysaccharides] results in increased expression of AIRE mRNA (PMID 35811015)
- [S-(1,2-dichlorovinyl)cysteine affects the susceptibility to Lipopolysaccharides] which results in increased expression of AJAP1 mRNA (PMID 35811015)
- [S-(1,2-dichlorovinyl)cysteine co-treated with Lipopolysaccharides] results in decreased expression of AJAP1 mRNA (PMID 35811015)
- [S-(1,2-dichlorovinyl)cysteine co-treated with Lipopolysaccharides] results in decreased expression of AJUBA mRNA (PMID 35811015)
- [S-(1,2-dichlorovinyl)cysteine affects the susceptibility to Lipopolysaccharides] which results in increased expression of AK4 mRNA (PMID 35811015)
- [S-(1,2-dichlorovinyl)cysteine co-treated with Lipopolysaccharides] results in increased expression of AK4 mRNA (PMID 35811015)
- [S-(1,2-dichlorovinyl)cysteine affects the susceptibility to Lipopolysaccharides] which results in increased expression of AK4P3 mRNA (PMID 35811015)
- [S-(1,2-dichlorovinyl)cysteine co-treated with Lipopolysaccharides] results in decreased expression of AK5 mRNA (PMID 35811015)
- [S-(1,2-dichlorovinyl)cysteine affects the susceptibility to Lipopolysaccharides] which results in increased expression of AK7 mRNA (PMID 35811015)
- [S-(1,2-dichlorovinyl)cysteine affects the susceptibility to Lipopolysaccharides] which results in increased expression of AK8 mRNA (PMID 35811015)
- [S-(1,2-dichlorovinyl)cysteine co-treated with Lipopolysaccharides] results in increased expression of AK8 mRNA (PMID 35811015)
- [S-(1,2-dichlorovinyl)cysteine affects the susceptibility to Lipopolysaccharides] which results in increased expression of AKAP6 mRNA (PMID 35811015)
- [S-(1,2-dichlorovinyl)cysteine co-treated with Lipopolysaccharides] results in increased expression of AKAP6 mRNA (PMID 35811015)
- [S-(1,2-dichlorovinyl)cysteine co-treated with Lipopolysaccharides] results in decreased expression of AKNA mRNA (PMID 35811015)
- [S-(1,2-dichlorovinyl)cysteine affects the susceptibility to Lipopolysaccharides] which results in increased expression of AKNAD1 mRNA (PMID 35811015)
- [S-(1,2-dichlorovinyl)cysteine co-treated with Lipopolysaccharides] results in increased expression of AKR1B10 mRNA (PMID 35811015)
- S-(1,2-dichlorovinyl)cysteine promotes the reaction [Lipopolysaccharides results in increased expression of AKR1B10 mRNA] (PMID 35811015)
- [S-(1,2-dichlorovinyl)cysteine co-treated with Lipopolysaccharides] results in increased expression of AKR1B15 mRNA (PMID 35811015)
- [S-(1,2-dichlorovinyl)cysteine affects the susceptibility to Lipopolysaccharides] which results in increased expression of AKR1C1 mRNA (PMID 35811015)
- [S-(1,2-dichlorovinyl)cysteine co-treated with Lipopolysaccharides] results in increased expression of AKR1C1 mRNA (PMID 35811015)
- [S-(1,2-dichlorovinyl)cysteine affects the susceptibility to Lipopolysaccharides] which results in increased expression of AKR1C7P mRNA (PMID 35811015)
- [S-(1,2-dichlorovinyl)cysteine co-treated with Lipopolysaccharides] results in increased expression of AKR1C7P mRNA (PMID 35811015)
- [S-(1,2-dichlorovinyl)cysteine affects the susceptibility to Lipopolysaccharides] which results in increased expression of AKR1C8 mRNA (PMID 35811015)
- [S-(1,2-dichlorovinyl)cysteine co-treated with Lipopolysaccharides] results in increased expression of AKR1C8 mRNA (PMID 35811015)
- [S-(1,2-dichlorovinyl)cysteine co-treated with Lipopolysaccharides] results in increased expression of AKR1D1 mRNA (PMID 35811015)
- [S-(1,2-dichlorovinyl)cysteine affects the susceptibility to Lipopolysaccharides] which results in increased expression of ALAD mRNA (PMID 35811015)
- [S-(1,2-dichlorovinyl)cysteine affects the susceptibility to Lipopolysaccharides] which results in increased expression of ALDH1A2 mRNA (PMID 35811015)
- [S-(1,2-dichlorovinyl)cysteine co-treated with Lipopolysaccharides] results in decreased expression of ALDH1A2 mRNA (PMID 35811015)
- [S-(1,2-dichlorovinyl)cysteine affects the susceptibility to Lipopolysaccharides] which results in increased expression of ALDH1L1 mRNA (PMID 35811015)
- [S-(1,2-dichlorovinyl)cysteine co-treated with Lipopolysaccharides] results in increased expression of ALDH1L1 mRNA (PMID 35811015)
- [S-(1,2-dichlorovinyl)cysteine affects the susceptibility to Lipopolysaccharides] which results in increased expression of ALDH3A2 mRNA (PMID 35811015)
- [S-(1,2-dichlorovinyl)cysteine affects the susceptibility to Lipopolysaccharides] which results in increased expression of ALG1L mRNA (PMID 35811015)
- [S-(1,2-dichlorovinyl)cysteine affects the susceptibility to Lipopolysaccharides] which results in increased expression of ALOX5 mRNA (PMID 35811015)
- [S-(1,2-dichlorovinyl)cysteine co-treated with Lipopolysaccharides] results in decreased expression of ALOX5 mRNA (PMID 35811015)
- [S-(1,2-dichlorovinyl)cysteine affects the susceptibility to Lipopolysaccharides] which results in increased expression of ALOXE3 mRNA (PMID 35811015)
- [S-(1,2-dichlorovinyl)cysteine co-treated with Lipopolysaccharides] results in increased expression of ALOXE3 mRNA (PMID 35811015)
- [S-(1,2-dichlorovinyl)cysteine affects the susceptibility to Lipopolysaccharides] which results in increased expression of ALPL mRNA (PMID 35811015)
- [S-(1,2-dichlorovinyl)cysteine affects the susceptibility to Lipopolysaccharides] which results in increased expression of ALX1 mRNA (PMID 35811015)
- [S-(1,2-dichlorovinyl)cysteine affects the susceptibility to Lipopolysaccharides] which results in increased expression of AMBP mRNA (PMID 35811015)
- [S-(1,2-dichlorovinyl)cysteine co-treated with Lipopolysaccharides] results in increased expression of AMBP mRNA (PMID 35811015)
- [S-(1,2-dichlorovinyl)cysteine affects the susceptibility to Lipopolysaccharides] which results in increased expression of AMIGO2 mRNA (PMID 35811015)
- [S-(1,2-dichlorovinyl)cysteine affects the susceptibility to Lipopolysaccharides] which results in increased expression of AMOT mRNA (PMID 35811015)
- [S-(1,2-dichlorovinyl)cysteine affects the susceptibility to Lipopolysaccharides] which results in increased expression of AMOTL2 mRNA (PMID 35811015)
- [S-(1,2-dichlorovinyl)cysteine co-treated with Lipopolysaccharides] results in decreased expression of AMOTL2 mRNA (PMID 35811015)
- [S-(1,2-dichlorovinyl)cysteine affects the susceptibility to Lipopolysaccharides] which results in increased expression of AMPD3 mRNA (PMID 35811015)
- [S-(1,2-dichlorovinyl)cysteine co-treated with Lipopolysaccharides] results in increased expression of AMPD3 mRNA (PMID 35811015)
- [S-(1,2-dichlorovinyl)cysteine co-treated with Lipopolysaccharides] results in decreased expression of AMZ1 mRNA (PMID 35811015)
